Reaction: myoglobin (MNXM12311) = Heme (MNXM78362) + globin (MNXM90829)
Not balanced or not checked.
Compounds:
- myoglobin (MNXM12311; chebi:7044)
- Heme (MNXM78362; seedM:cpd00028), C34H30FeN4O4, charge -2, SMILES C=CC1=C(C)C2=N/C1=C\C1=C(C)C(CCC(=O)[O-])=C3/C=C4\N=C(/C=C5/C(C)=C(C=C)/C(=C/2)N5[Fe]N13)C(C)=C4CCC(=O)[O-]
- globin (MNXM90829; chebi:5386)

The same reaction in each source database:
- ModelSEED: Myoglobin = Heme + Globin

Names: R04977

Source identifiers: ModelSEED rxn06828
MetaNetX MNXR135378
